One subsystem of iEcDH1_1363, a genome-scale metabolic model of Escherichia coli DH1: 134 reactions and 53 genes.
The model file names no subsystems; reactions are grouped by the subsystem or pathway that their identifiers have in BiGG, VMH, KEGG or MetaCyc, so a group may be only a fragment of its pathway.

- Acetoacetyl-ACP + H+ + Nicotinamide adenine dinucleotide phosphate - reduced <=> (3R)-3-Hydroxyacyl-[acyl-carrier protein] + Nicotinamide adenine dinucleotide phosphate in the cytosol. 3-oxoacyl-[acyl-carrier-protein] reductase (n-C4:0) (EC 1.1.1.100), encoded by EcDH1_2554.
- (3R)-3-Hydroxyacyl-[acyl-carrier protein] => But-2-enoyl-[acyl-carrier protein] + H2O in the cytosol. 3-hydroxyacyl-[acyl-carrier-protein] dehydratase (n-C4:0) (EC 4.2.1.58), encoded by EcDH1_2689 or fabZ.
- But-2-enoyl-[acyl-carrier protein] + H+ + Nicotinamide adenine dinucleotide - reduced => Butyryl-ACP (n-C4:0ACP) + Nicotinamide adenine dinucleotide in the cytosol. Enoyl-[acyl-carrier-protein] reductase (NADH) (n-C4:0) (EC 2.3.1.-), encoded by EcDH1_2358.
- Butyryl-ACP (n-C4:0ACP) + H+ + Malonyl-[acyl-carrier protein] => 3-Oxohexanoyl-[acyl-carrier protein] + Acyl carrier protein + CO2 in the cytosol. 3-oxoacyl-[acyl-carrier-protein] synthase (n-C6:0) (EC 2.3.1.86), encoded by EcDH1_2552 or EcDH1_1333.
- 3-Oxohexanoyl-[acyl-carrier protein] + H+ + Nicotinamide adenine dinucleotide phosphate - reduced <=> (R)-3-Hydroxyhexanoyl-[acyl-carrier protein] + Nicotinamide adenine dinucleotide phosphate in the cytosol. 3-oxoacyl-[acyl-carrier-protein] reductase (n-C6:0) (EC 2.3.1.86, 2.3.1.-, 2.3.1.85, 1.1.1.100), encoded by EcDH1_2554.
- (R)-3-Hydroxyhexanoyl-[acyl-carrier protein] => H2O + Trans-Hex-2-enoyl-[acyl-carrier protein] in the cytosol. 3-hydroxyacyl-[acyl-carrier-protein] dehydratase (n-C6:0) (EC 2.3.1.85, 4.2.1.58, 2.3.1.86, 4.2.1.59, 2.3.1.-), encoded by EcDH1_2689 or fabZ.
- H+ + Nicotinamide adenine dinucleotide - reduced + Trans-Hex-2-enoyl-[acyl-carrier protein] => Hexanoyl-ACP (n-C6:0ACP) + Nicotinamide adenine dinucleotide in the cytosol. Enoyl-[acyl-carrier-protein] reductase (NADH) (n-C6:0) (EC 2.3.1.-), encoded by EcDH1_2358.
- H+ + Hexanoyl-ACP (n-C6:0ACP) + Malonyl-[acyl-carrier protein] => 3-Oxooctanoyl-[acyl-carrier protein] + Acyl carrier protein + CO2 in the cytosol. 3-oxoacyl-[acyl-carrier-protein] synthase (n-C8:0) (EC 2.3.1.86), encoded by EcDH1_1333 or EcDH1_2552.
- 3-Oxooctanoyl-[acyl-carrier protein] + H+ + Nicotinamide adenine dinucleotide phosphate - reduced <=> (R)-3-Hydroxyoctanoyl-[acyl-carrier protein] + Nicotinamide adenine dinucleotide phosphate in the cytosol. 3-oxoacyl-[acyl-carrier-protein] reductase (n-C8:0) (EC 2.3.1.86, 2.3.1.-, 2.3.1.85, 1.1.1.100), encoded by EcDH1_2554.
- (R)-3-Hydroxyoctanoyl-[acyl-carrier protein] => H2O + Trans-Oct-2-enoyl-[acyl-carrier protein] in the cytosol. 3-hydroxyacyl-[acyl-carrier-protein] dehydratase (n-C8:0) (EC 2.3.1.85, 4.2.1.58, 2.3.1.86, 4.2.1.61, 4.2.1.59, 2.3.1.-), encoded by EcDH1_2689 or fabZ.
- H+ + Nicotinamide adenine dinucleotide - reduced + Trans-Oct-2-enoyl-[acyl-carrier protein] => Nicotinamide adenine dinucleotide + Octanoyl-ACP (n-C8:0ACP) in the cytosol. Enoyl-[acyl-carrier-protein] reductase (NADH) (n-C8:0) (EC 2.3.1.-), encoded by EcDH1_2358.
- H+ + Malonyl-[acyl-carrier protein] + Octanoyl-ACP (n-C8:0ACP) => 3-Oxodecanoyl-[acyl-carrier protein] + Acyl carrier protein + CO2 in the cytosol. 3-oxoacyl-[acyl-carrier-protein] synthase (n-C10:0) (EC 2.3.1.86), encoded by EcDH1_1333 or EcDH1_2552.
- 3-Oxodecanoyl-[acyl-carrier protein] + H+ + Nicotinamide adenine dinucleotide phosphate - reduced <=> (R)-3-Hydroxydecanoyl-[acyl-carrier protein] + Nicotinamide adenine dinucleotide phosphate in the cytosol. 3-oxoacyl-[acyl-carrier-protein] reductase (n-C10:0) (EC 2.3.1.86, 2.3.1.-, 2.3.1.85, 1.1.1.100), encoded by EcDH1_2554.
- (R)-3-Hydroxydecanoyl-[acyl-carrier protein] => H2O + Trans-Dec-2-enoyl-[acyl-carrier protein] in the cytosol. 3-hydroxyacyl-[acyl-carrier-protein] dehydratase (n-C10:0) (EC 2.3.1.85, 4.2.1.58, 4.2.1.60, 2.3.1.86, 4.2.1.61, 4.2.1.59, 2.3.1.-), encoded by EcDH1_2689 or fabZ.
- H+ + Nicotinamide adenine dinucleotide - reduced + Trans-Dec-2-enoyl-[acyl-carrier protein] => Decanoyl-ACP (n-C10:0ACP) + Nicotinamide adenine dinucleotide in the cytosol. Enoyl-[acyl-carrier-protein] reductase (NADH) (n-C10:0) (EC 2.3.1.-), encoded by EcDH1_2358.
- Decanoyl-ACP (n-C10:0ACP) + H+ + Malonyl-[acyl-carrier protein] => 3-Oxododecanoyl-[acyl-carrier protein] + Acyl carrier protein + CO2 in the cytosol. 3-oxoacyl-[acyl-carrier-protein] synthase (n-C12:0) (EC 2.3.1.86), encoded by EcDH1_2552 or EcDH1_1333.
- 3-Oxododecanoyl-[acyl-carrier protein] + H+ + Nicotinamide adenine dinucleotide phosphate - reduced <=> (R)-3-Hydroxydodecanoyl-[acyl-carrier protein] + Nicotinamide adenine dinucleotide phosphate in the cytosol. 3-oxoacyl-[acyl-carrier-protein] reductase (n-C12:0) (EC 2.3.1.86, 2.3.1.-, 2.3.1.85, 1.1.1.100), encoded by EcDH1_2554.
- (R)-3-Hydroxydodecanoyl-[acyl-carrier protein] => H2O + Trans-Dodec-2-enoyl-[acyl-carrier protein] in the cytosol. 3-hydroxyacyl-[acyl-carrier-protein] dehydratase (n-C12:0) (EC 2.3.1.85, 4.2.1.58, 4.2.1.60, 2.3.1.86, 4.2.1.61, 4.2.1.59, 2.3.1.-), encoded by fabZ or EcDH1_2689.
- H+ + Nicotinamide adenine dinucleotide - reduced + Trans-Dodec-2-enoyl-[acyl-carrier protein] => Dodecanoyl-ACP (n-C12:0ACP) + Nicotinamide adenine dinucleotide in the cytosol. Enoyl-[acyl-carrier-protein] reductase (NADH) (n-C12:0) (EC 2.3.1.-), encoded by EcDH1_2358.
- Dodecanoyl-ACP (n-C12:0ACP) + H+ + Malonyl-[acyl-carrier protein] => 3-Oxotetradecanoyl-[acyl-carrier protein] + Acyl carrier protein + CO2 in the cytosol. 3-oxoacyl-[acyl-carrier-protein] synthase (n-C14:0) (EC 2.3.1.86), encoded by EcDH1_1333 or EcDH1_2552.
- 3-Oxotetradecanoyl-[acyl-carrier protein] + H+ + Nicotinamide adenine dinucleotide phosphate - reduced <=> (R)-3-Hydroxytetradecanoyl-[acyl-carrier protein] + Nicotinamide adenine dinucleotide phosphate in the cytosol. 3-oxoacyl-[acyl-carrier-protein] reductase (n-C14:0) (EC 2.3.1.86, 2.3.1.-, 2.3.1.85, 1.1.1.100), encoded by EcDH1_2554.
- (R)-3-Hydroxytetradecanoyl-[acyl-carrier protein] => H2O + Trans-Tetradec-2-enoyl-[acyl-carrier protein] in the cytosol. 3-hydroxyacyl-[acyl-carrier-protein] dehydratase (n-C14:0) (EC 2.3.1.85, 2.3.1.86, 4.2.1.61, 4.2.1.59, 2.3.1.-), encoded by EcDH1_2689 or fabZ.
- H+ + Nicotinamide adenine dinucleotide - reduced + Trans-Tetradec-2-enoyl-[acyl-carrier protein] => Myristoyl-ACP (n-C14:0ACP) + Nicotinamide adenine dinucleotide in the cytosol. Enoyl-[acyl-carrier-protein] reductase (NADH) (n-C14:0) (EC 2.3.1.-), encoded by EcDH1_2358.
- H+ + Malonyl-[acyl-carrier protein] + Myristoyl-ACP (n-C14:0ACP) => 3-Oxohexadecanoyl-[acyl-carrier protein] + Acyl carrier protein + CO2 in the cytosol. 3-oxoacyl-[acyl-carrier-protein] synthase (n-C16:0) (EC 2.3.1.86), encoded by EcDH1_1333 or EcDH1_2552.
- 3-Oxohexadecanoyl-[acyl-carrier protein] + H+ + Nicotinamide adenine dinucleotide phosphate - reduced <=> R-3-hydroxypalmitoyl-[acyl-carrier protein] + Nicotinamide adenine dinucleotide phosphate in the cytosol. 3-oxoacyl-[acyl-carrier-protein] reductase (n-C16:0) (EC 2.3.1.86, 2.3.1.-, 2.3.1.85, 1.1.1.100), encoded by EcDH1_2554.
- R-3-hydroxypalmitoyl-[acyl-carrier protein] => H2O + Trans-Hexadec-2-enoyl-[acyl-carrier protein] in the cytosol. 3-hydroxyacyl-[acyl-carrier-protein] dehydratase (n-C16:0) (EC 2.3.1.85, 2.3.1.86, 4.2.1.61, 4.2.1.59, 2.3.1.-), encoded by EcDH1_2689 or fabZ.
- H+ + Nicotinamide adenine dinucleotide - reduced + Trans-Hexadec-2-enoyl-[acyl-carrier protein] => Nicotinamide adenine dinucleotide + Palmitoyl-ACP (n-C16:0ACP) in the cytosol. Enoyl-[acyl-carrier-protein] reductase (NADH) (n-C16:0) (EC 1.3.1.9), encoded by EcDH1_2358.
- H+ + Malonyl-[acyl-carrier protein] + Palmitoyl-ACP (n-C16:0ACP) => 3-Oxooctadecanoyl-[acyl-carrier protein] + Acyl carrier protein + CO2 in the cytosol. 3-oxoacyl-[acyl-carrier-protein] synthase (n-C18:0) (EC 2.3.1.41), encoded by EcDH1_2552 or EcDH1_1333.
- 3-Oxooctadecanoyl-[acyl-carrier protein] + H+ + Nicotinamide adenine dinucleotide phosphate - reduced <=> (R)-3-Hydroxyoctadecanoyl-[acyl-carrier protein] + Nicotinamide adenine dinucleotide phosphate in the cytosol. 3-oxoacyl-[acyl-carrier-protein] reductase (n-C18:0) (EC 1.1.1.100), encoded by EcDH1_2554.
- (R)-3-Hydroxyoctadecanoyl-[acyl-carrier protein] => H2O + Trans-octadec-2-enoyl-[acyl-carrier protein] in the cytosol. 3-hydroxyacyl-[acyl-carrier-protein] dehydratase (n-C18:0) (EC 4.2.1.61, 4.2.1.-, 2.3.1.-), encoded by EcDH1_2689 or fabZ.
- H+ + Nicotinamide adenine dinucleotide - reduced + Trans-octadec-2-enoyl-[acyl-carrier protein] => Nicotinamide adenine dinucleotide + Octadecanoyl-ACP (n-C18:0ACP) in the cytosol. Enoyl-[acyl-carrier-protein] reductase (NADH) (n-C18:0) (EC 1.3.1.9), encoded by EcDH1_2358.
- H+ + Nicotinamide adenine dinucleotide phosphate - reduced + Trans-octadec-2-enoyl-[acyl-carrier protein] => Nicotinamide adenine dinucleotide phosphate + Octadecanoyl-ACP (n-C18:0ACP) in the cytosol. Enoyl-[acyl-carrier-protein] reductase (NADPH) (n-C18:0) (EC 1.3.1.10), encoded by EcDH1_2358.
- Acyl carrier protein + ATP + Tetradecenoate (n-C14:1) => AMP + Diphosphate + Cis-tetradec-7-enoyl-[acyl-carrier protein] (n-C14:1) in the cytosol. Acyl-[acyl-carrier-protein] synthetase  (n-C14:1) (EC 6.2.1.20), encoded by EcDH1_0854 and EcDH1_2553.
- H+ + Malonyl-[acyl-carrier protein] + Cis-tetradec-7-enoyl-[acyl-carrier protein] (n-C14:1) => 3-oxo-cis-palm-9-eoyl-[acyl-carrier protein] + Acyl carrier protein + CO2 in the cytosol. 3-oxoacyl-[acyl-carrier-protein] synthase (n-C16:1) (EC 2.3.1.41), encoded by EcDH1_1333.
- 3-oxo-cis-palm-9-eoyl-[acyl-carrier protein] + H+ + Nicotinamide adenine dinucleotide phosphate - reduced => (R)-3-hydroxy-cis-palm-9-eoyl-[acyl-carrier protein] + Nicotinamide adenine dinucleotide phosphate in the cytosol. 3-oxoacyl-[acyl-carrier-protein] reductase (n-C16:1) (EC 1.1.1.100), encoded by EcDH1_2554.
- (R)-3-hydroxy-cis-palm-9-eoyl-[acyl-carrier protein] => H2O + Trans-3-cis-9-palmitoleoyl-[acyl-carrier protein] in the cytosol. 3-hydroxyacyl-[acyl-carrier-protein] dehydratase (n-C16:1) (EC 4.2.1.61), encoded by fabZ or EcDH1_2689.
- H+ + Nicotinamide adenine dinucleotide - reduced + Trans-3-cis-9-palmitoleoyl-[acyl-carrier protein] => Cis-hexadec-9-enoyl-[acyl-carrier protein] (n-C16:1) + Nicotinamide adenine dinucleotide in the cytosol. Enoyl-[acyl-carrier-protein] reductase (NADH) (n-C16:1) (EC 1.3.1.9), encoded by EcDH1_2358.
- H+ + Cis-hexadec-9-enoyl-[acyl-carrier protein] (n-C16:1) + Malonyl-[acyl-carrier protein] => 3-oxo-cis-vacc-11-enoyl-[acyl-carrier protein] + Acyl carrier protein + CO2 in the cytosol. 3-oxoacyl-[acyl-carrier-protein] synthase (n-C18:1) (EC 2.3.1.179), encoded by EcDH1_2552.
- 3-oxo-cis-vacc-11-enoyl-[acyl-carrier protein] + H+ + Nicotinamide adenine dinucleotide phosphate - reduced => (R)-3-hydroxy-cis-vacc-11-enoyl-[acyl-carrier protein] + Nicotinamide adenine dinucleotide phosphate in the cytosol. 3-oxoacyl-[acyl-carrier-protein] reductase (n-C18:1) (EC 1.1.1.100), encoded by EcDH1_2554.
- (R)-3-hydroxy-cis-vacc-11-enoyl-[acyl-carrier protein] => H2O + Trans-3-cis-11-vacceoyl-[acyl-carrier protein] in the cytosol. 3-hydroxyacyl-[acyl-carrier-protein] dehydratase (n-C18:1) (EC 4.2.1.61), encoded by EcDH1_2689 or fabZ.
- H+ + Nicotinamide adenine dinucleotide - reduced + Trans-3-cis-11-vacceoyl-[acyl-carrier protein] => Nicotinamide adenine dinucleotide + Cis-octadec-11-enoyl-[acyl-carrier protein] (n-C18:1) in the cytosol. Enoyl-[acyl-carrier-protein] reductase (NADH) (n-C18:1) (EC 1.3.1.9), encoded by EcDH1_2358.
- H+ + Nicotinamide adenine dinucleotide phosphate - reduced + Trans-3-cis-11-vacceoyl-[acyl-carrier protein] => Nicotinamide adenine dinucleotide phosphate + Cis-octadec-11-enoyl-[acyl-carrier protein] (n-C18:1) in the cytosol. Enoyl-[acyl-carrier-protein] reductase (NADPH) (n-C18:1) (EC 1.3.1.10), encoded by EcDH1_2358.
- Acyl carrier protein + ATP + Hexadecanoate (n-C16:0) => AMP + Palmitoyl-ACP (n-C16:0ACP) + Diphosphate in the cytosol. Acyl-[acyl-carrier-protein] synthetase  (n-C16:0) (EC 6.2.1.20), encoded by EcDH1_0854 and EcDH1_2553.
- H2O + Palmitoyl-ACP (n-C16:0ACP) => Acyl carrier protein + H+ + Hexadecanoate (n-C16:0) in the cytosol. Fatty-acyl-ACP hydrolase (EC 3.1.2.14), encoded by EcDH1_3205.
- Acyl carrier protein + ATP + Hexadecenoate (n-C16:1) => AMP + Cis-hexadec-9-enoyl-[acyl-carrier protein] (n-C16:1) + Diphosphate in the cytosol. Acyl-[acyl-carrier-protein] synthetase  (n-C16:1), encoded by EcDH1_0854 and EcDH1_2553.
- H2O + Cis-hexadec-9-enoyl-[acyl-carrier protein] (n-C16:1) => Acyl carrier protein + H+ + Hexadecenoate (n-C16:1) in the cytosol. Fatty-acyl-ACP hydrolase (EC 3.1.2.14), encoded by EcDH1_3205.
- Acyl carrier protein + ATP + Octadecenoate (n-C18:1) => AMP + Cis-octadec-11-enoyl-[acyl-carrier protein] (n-C18:1) + Diphosphate in the cytosol. Acyl-[acyl-carrier-protein] synthetase  (n-C18:1), encoded by EcDH1_0854 and EcDH1_2553.
- Acyl carrier protein + ATP + Octadecanoate (n-C18:0) => AMP + Octadecanoyl-ACP (n-C18:0ACP) + Diphosphate in the cytosol. Acyl-[acyl-carrier-protein] synthetase  (n-C18:0) (EC 6.2.1.20), encoded by EcDH1_0854 and EcDH1_2553.
- Acyl carrier protein + ATP + Dodecanoate (n-C12:0) => AMP + Dodecanoyl-ACP (n-C12:0ACP) + Diphosphate in the cytosol. Acyl-[acyl-carrier-protein] synthetase  (n-C12:0) (EC 6.2.1.), encoded by EcDH1_0854 and EcDH1_2553.
- Dodecanoyl-ACP (n-C12:0ACP) + H2O => Acyl carrier protein + Dodecanoate (n-C12:0) + H+ in the cytosol. Fatty-acyl-ACP hydrolase (EC 3.1.2.21), encoded by EcDH1_3205.
- Acyl carrier protein + ATP + Decanoate (n-C10:0) => AMP + Decanoyl-ACP (n-C10:0ACP) + Diphosphate in the cytosol. Acyl-[acyl-carrier-protein] synthetase  (n-C10:0) (EC 6.2.1.20), encoded by EcDH1_0854 and EcDH1_2553.
- Decanoyl-ACP (n-C10:0ACP) + H2O => Acyl carrier protein + Decanoate (n-C10:0) + H+ in the cytosol. Fatty-acyl-ACP hydrolase (EC 3.1.2.21), encoded by EcDH1_3205.
- Acyl carrier protein + ATP + Octanoate (n-C8:0) => AMP + Octanoyl-ACP (n-C8:0ACP) + Diphosphate in the cytosol. Acyl-[acyl-carrier-protein] synthetase  (n-C8:0) (EC 6.2.1.), encoded by EcDH1_0854 and EcDH1_2553.
- H2O + Octanoyl-ACP (n-C8:0ACP) => Acyl carrier protein + H+ + Octanoate (n-C8:0) in the cytosol. Fatty-acyl-ACP hydrolase (EC 3.1.2.21), encoded by EcDH1_3205.
- Acyl carrier protein + ATP + Tetradecanoate (n-C14:0) => AMP + Myristoyl-ACP (n-C14:0ACP) + Diphosphate in the cytosol. Acyl-[acyl-carrier-protein] synthetase (n-C14:0) (EC 6.2.1.20), encoded by EcDH1_0854 and EcDH1_2553.
- H2O + Myristoyl-ACP (n-C14:0ACP) => Acyl carrier protein + H+ + Tetradecanoate (n-C14:0) in the cytosol. Fatty-acyl-ACP hydrolase (EC 3.1.2.14), encoded by EcDH1_3205.
- H+ + Nicotinamide adenine dinucleotide phosphate - reduced + Trans-3-cis-9-palmitoleoyl-[acyl-carrier protein] => Cis-hexadec-9-enoyl-[acyl-carrier protein] (n-C16:1) + Nicotinamide adenine dinucleotide phosphate in the cytosol. Enoyl-[acyl-carrier-protein] reductase (NADPH) (n-C16:1) (EC 1.3.1.10), encoded by EcDH1_2358.
- H2O + Cis-tetradec-7-enoyl-[acyl-carrier protein] (n-C14:1) => Acyl carrier protein + H+ + Tetradecenoate (n-C14:1) in the cytosol. Fatty-acyl-ACP hydrolase (EC 3.1.2.14), encoded by EcDH1_3205.
- H+ + Nicotinamide adenine dinucleotide phosphate - reduced + Trans-Hexadec-2-enoyl-[acyl-carrier protein] => Nicotinamide adenine dinucleotide phosphate + Palmitoyl-ACP (n-C16:0ACP) in the cytosol. Enoyl-[acyl-carrier-protein] reductase (NADPH) (n-C16:0) (EC 1.3.1.10), encoded by EcDH1_2358.
- H+ + Nicotinamide adenine dinucleotide phosphate - reduced + Trans-Tetradec-2-enoyl-[acyl-carrier protein] => Myristoyl-ACP (n-C14:0ACP) + Nicotinamide adenine dinucleotide phosphate in the cytosol. Enoyl-[acyl-carrier-protein] reductase (NADPH) (n-C14:0) (EC 2.3.1.86), encoded by EcDH1_2358.
- H+ + Nicotinamide adenine dinucleotide phosphate - reduced + Trans-Dodec-2-enoyl-[acyl-carrier protein] => Dodecanoyl-ACP (n-C12:0ACP) + Nicotinamide adenine dinucleotide phosphate in the cytosol. Enoyl-[acyl-carrier-protein] reductase (NADPH) (n-C12:0) (EC 2.3.1.86), encoded by EcDH1_2358.
- H+ + Nicotinamide adenine dinucleotide phosphate - reduced + Trans-Dec-2-enoyl-[acyl-carrier protein] => Decanoyl-ACP (n-C10:0ACP) + Nicotinamide adenine dinucleotide phosphate in the cytosol. Enoyl-[acyl-carrier-protein] reductase (NADPH) (n-C10:0) (EC 2.3.1.86), encoded by EcDH1_2358.
- Trans-Dec-2-enoyl-[acyl-carrier protein] <=> Cis-dec-3-enoyl-[acyl-carrier protein] (n-C10:1) in the cytosol. Trans-2-decenoyl-ACP isomerase, encoded by EcDH1_2689.
- Cis-dec-3-enoyl-[acyl-carrier protein] (n-C10:1) + H+ + Malonyl-[acyl-carrier protein] => 3-oxo-cis-dodec-5-enoyl-[acyl-carrier protein] + Acyl carrier protein + CO2 in the cytosol. 3-oxoacyl-[acyl-carrier-protein] synthase (n-C12:1) (EC 2.3.1.41), encoded by EcDH1_1333.
- 3-oxo-cis-dodec-5-enoyl-[acyl-carrier protein] + H+ + Nicotinamide adenine dinucleotide phosphate - reduced => (R)-3-hydroxy-cis-dodec-5-enoyl-[acyl-carrier protein] + Nicotinamide adenine dinucleotide phosphate in the cytosol. 3-oxoacyl-[acyl-carrier-protein] reductase (n-C12:1) (EC 1.1.1.100), encoded by EcDH1_2554.
- (R)-3-hydroxy-cis-dodec-5-enoyl-[acyl-carrier protein] => H2O + Trans-3-cis-5-dodecenoyl-[acyl-carrier protein] in the cytosol. 3-hydroxyacyl-[acyl-carrier-protein] dehydratase (n-C12:1) (EC 4.2.1.61), encoded by fabZ or EcDH1_2689.
- H+ + Nicotinamide adenine dinucleotide - reduced + Trans-3-cis-5-dodecenoyl-[acyl-carrier protein] => Cis-dodec-5-enoyl-[acyl-carrier protein] (n-C12:1) + Nicotinamide adenine dinucleotide in the cytosol. Enoyl-[acyl-carrier-protein] reductase (NADH) (n-C12:1) (EC 1.3.1.9), encoded by EcDH1_2358.
- Cis-dodec-5-enoyl-[acyl-carrier protein] (n-C12:1) + H+ + Malonyl-[acyl-carrier protein] => 3-oxo-cis-myristol-7-eoyl-[acyl-carrier protein] + Acyl carrier protein + CO2 in the cytosol. 3-oxoacyl-[acyl-carrier-protein] synthase (n-C14:1) (EC 2.3.1.41), encoded by EcDH1_1333.
- 3-oxo-cis-myristol-7-eoyl-[acyl-carrier protein] + H+ + Nicotinamide adenine dinucleotide phosphate - reduced => (R)-3-hydroxy-cis-myristol-7-eoyl-[acyl-carrier protein] + Nicotinamide adenine dinucleotide phosphate in the cytosol. 3-oxoacyl-[acyl-carrier-protein] reductase (n-C14:1) (EC 1.1.1.100), encoded by EcDH1_2554.
- (R)-3-hydroxy-cis-myristol-7-eoyl-[acyl-carrier protein] => H2O + Trans-3-cis-7-myristoleoyl-[acyl-carrier protein] in the cytosol. 3-hydroxyacyl-[acyl-carrier-protein] dehydratase (n-C14:1) (EC 4.2.1.61), encoded by EcDH1_2689 or fabZ.
- H+ + Nicotinamide adenine dinucleotide - reduced + Trans-3-cis-7-myristoleoyl-[acyl-carrier protein] => Nicotinamide adenine dinucleotide + Cis-tetradec-7-enoyl-[acyl-carrier protein] (n-C14:1) in the cytosol. Enoyl-[acyl-carrier-protein] reductase (NADH) (n-C14:1) (EC 1.3.1.9), encoded by EcDH1_2358.
- H+ + Nicotinamide adenine dinucleotide phosphate - reduced + Trans-3-cis-7-myristoleoyl-[acyl-carrier protein] => Nicotinamide adenine dinucleotide phosphate + Cis-tetradec-7-enoyl-[acyl-carrier protein] (n-C14:1) in the cytosol. Enoyl-[acyl-carrier-protein] reductase (NADPH) (n-C14:1) (EC 1.3.1.10), encoded by EcDH1_2358.
- H+ + Nicotinamide adenine dinucleotide phosphate - reduced + Trans-3-cis-5-dodecenoyl-[acyl-carrier protein] => Cis-dodec-5-enoyl-[acyl-carrier protein] (n-C12:1) + Nicotinamide adenine dinucleotide phosphate in the cytosol. Enoyl-[acyl-carrier-protein] reductase (NADPH) (n-C12:1) (EC 1.3.1.10), encoded by EcDH1_2358.
- H+ + Nicotinamide adenine dinucleotide phosphate - reduced + Trans-Oct-2-enoyl-[acyl-carrier protein] => Nicotinamide adenine dinucleotide phosphate + Octanoyl-ACP (n-C8:0ACP) in the cytosol. Enoyl-[acyl-carrier-protein] reductase (NADPH) (n-C8:0) (EC 2.3.1.86), encoded by EcDH1_2358.
- H+ + Nicotinamide adenine dinucleotide phosphate - reduced + Trans-Hex-2-enoyl-[acyl-carrier protein] => Hexanoyl-ACP (n-C6:0ACP) + Nicotinamide adenine dinucleotide phosphate in the cytosol. Enoyl-[acyl-carrier-protein] reductase (NADPH) (n-C6:0) (EC 2.3.1.86), encoded by EcDH1_2358.
- But-2-enoyl-[acyl-carrier protein] + H+ + Nicotinamide adenine dinucleotide phosphate - reduced => Butyryl-ACP (n-C4:0ACP) + Nicotinamide adenine dinucleotide phosphate in the cytosol. Enoyl-[acyl-carrier-protein] reductase (NADPH) (n-C4:0) (EC 2.3.1.86), encoded by EcDH1_2358.
- 2 D-Alanine + ATP <=> ADP + D-Alanyl-D-alanine + H+ + Phosphate in the cytosol. D-alanine-D-alanine ligase (reversible) (EC 6.3.2.4), encoded by EcDH1_3227 or EcDH1_3508.
- D-Alanyl-D-alanine + ATP + UDP-N-acetylmuramoyl-L-alanyl-D-gamma-glutamyl-meso-2,6-diaminopimelate => ADP + H+ + Phosphate + UDP-N-acetylmuramoyl-L-alanyl-D-glutamyl-meso-2,6-diaminopimeloyl-D-alanyl-D-alanine in the cytosol. UDP-N-acetylmuramoyl-L-alanyl-D-glutamyl-meso-2,6-diaminopimeloyl-D-alanyl-D-alanine synthetase (EC 6.3.2.10), encoded by EcDH1_3514.
- Undecaprenyl phosphate + UDP-N-acetylmuramoyl-L-alanyl-D-glutamyl-meso-2,6-diaminopimeloyl-D-alanyl-D-alanine => Undecaprenyl-diphospho-N-acetylmuramoyl-L-alanyl-D-glutamyl-meso-2,6-diaminopimeloyl-D-alanyl-D-alanine + UMP in the cytosol. Phospho-N-acetylmuramoyl-pentapeptide-transferase (meso-2,6-diaminopimelate) (EC 2.7.8.13), encoded by EcDH1_3513.
- UDP-N-acetyl-D-glucosamine + Undecaprenyl-diphospho-N-acetylmuramoyl-L-alanyl-D-glutamyl-meso-2,6-diaminopimeloyl-D-alanyl-D-alanine => H+ + Undecaprenyl-diphospho-N-acetylmuramoyl-(N-acetylglucosamine)-L-ala-D-glu-meso-2,6-diaminopimeloyl-D-ala-D-ala + UDP in the cytosol. UDP-N-acetylglucosamine-N-acetylmuramyl-(pentapeptide)pyrophosphoryl-undecaprenol N-acetylglucosamine transferase (EC 2.4.1.227), encoded by EcDH1_3510.
- Ethanolamine => Acetaldehyde + Ammonium in the cytosol. Ethanolamine ammonia-lyase (EC 4.3.1.7), encoded by EcDH1_1221 and EcDH1_1220.
- ATP [cytosol] + Coenzyme A [cytosol] + Decanoate (n-C10:0) [periplasm] + H+ [periplasm] => AMP [cytosol] + Decanoyl-CoA (n-C10:0CoA) [cytosol] + H+ [cytosol] + Diphosphate [cytosol]. Fatty-acid-CoA ligase (decanoate transport via vectoral Co-A coupling), encoded by EcDH1_1838 or EcDH1_1941.
- Decanoyl-CoA (n-C10:0CoA) + H2O => Coenzyme A + Decanoate (n-C10:0) + H+ in the cytosol. Fatty-acid-CoA thioesterase (decanoate) (EC 3.1.2.2), encoded by EcDH1_3157.
- ATP [cytosol] + Coenzyme A [cytosol] + Dodecanoate (n-C12:0) [periplasm] + H+ [periplasm] => AMP [cytosol] + Dodecanoyl-CoA (n-C12:0CoA) [cytosol] + H+ [cytosol] + Diphosphate [cytosol]. Fatty-acid-CoA ligase (dodecanoate transport via vectoral Co-A coupling), encoded by EcDH1_1941 or EcDH1_1838.
- Dodecanoyl-CoA (n-C12:0CoA) + H2O => Coenzyme A + Dodecanoate (n-C12:0) + H+ in the cytosol. Fatty-acid-CoA thioesterase (dodecanoate) (EC 3.1.2.2), encoded by EcDH1_3157.
- ATP [cytosol] + Coenzyme A [cytosol] + H+ [periplasm] + Tetradecanoate (n-C14:0) [periplasm] => AMP [cytosol] + H+ [cytosol] + Diphosphate [cytosol] + Tetradecanoyl-CoA (n-C14:0CoA) [cytosol]. Fatty-acid-CoA ligase (tetradecanoate transport via vectoral Co-A coupling), encoded by EcDH1_1941 or EcDH1_1838.
- H2O + Tetradecanoyl-CoA (n-C14:0CoA) => Coenzyme A + H+ + Tetradecanoate (n-C14:0) in the cytosol. Fatty-acid-CoA thioesterase (tetradecanoate) (EC 3.1.2.2), encoded by EcDH1_3157.
- ATP [cytosol] + Coenzyme A [cytosol] + H+ [periplasm] + Tetradecenoate (n-C14:1) [periplasm] => AMP [cytosol] + H+ [cytosol] + Diphosphate [cytosol] + Tetradecenoyl-CoA (n-C14:1CoA) [cytosol]. Fatty-acid-CoA ligase (tetradecenoate transport via vectoral Co-A coupling), encoded by EcDH1_1941 or EcDH1_1838.
- H2O + Tetradecenoyl-CoA (n-C14:1CoA) => Coenzyme A + H+ + Tetradecenoate (n-C14:1) in the cytosol. Fatty-acid-CoA thioesterase (tetradecenoate), encoded by EcDH1_3157.
- ATP [cytosol] + Coenzyme A [cytosol] + H+ [periplasm] + Hexadecanoate (n-C16:0) [periplasm] => AMP [cytosol] + H+ [cytosol] + Palmitoyl-CoA (n-C16:0CoA) [cytosol] + Diphosphate [cytosol]. Fatty-acid-CoA ligase (hexadecanoate transport via vectoral Co-A coupling), encoded by EcDH1_1941 or EcDH1_1838.
- H2O + Palmitoyl-CoA (n-C16:0CoA) => Coenzyme A + H+ + Hexadecanoate (n-C16:0) in the cytosol. Fatty-acid-CoA thioesterase (hexadecanoate) (EC 3.1.2.22, 3.1.2.2), encoded by EcDH1_3157.
- ATP [cytosol] + Coenzyme A [cytosol] + H+ [periplasm] + Hexadecenoate (n-C16:1) [periplasm] => AMP [cytosol] + H+ [cytosol] + Hexadecenoyl-CoA (n-C16:1CoA) [cytosol] + Diphosphate [cytosol]. Fatty-acid-CoA ligase (hexadecenoate transport via vectoral Co-A coupling), encoded by EcDH1_1838 or EcDH1_1941.
- H2O + Hexadecenoyl-CoA (n-C16:1CoA) => Coenzyme A + H+ + Hexadecenoate (n-C16:1) in the cytosol. Fatty-acid-CoA thioesterase (hexadecenoate), encoded by EcDH1_3157.
- ATP [cytosol] + Coenzyme A [cytosol] + H+ [periplasm] + Octadecanoate (n-C18:0) [periplasm] => AMP [cytosol] + H+ [cytosol] + Diphosphate [cytosol] + Stearoyl-CoA (n-C18:0CoA) [cytosol]. Fatty-acid-CoA ligase (octadecanoate transport via vectoral Co-A coupling), encoded by EcDH1_1941 or EcDH1_1838.
- H2O + Stearoyl-CoA (n-C18:0CoA) => Coenzyme A + H+ + Octadecanoate (n-C18:0) in the cytosol. Fatty-acid-CoA thioesterase (octadecanoate) (EC 3.1.2.2), encoded by EcDH1_3157.
- ATP [cytosol] + Coenzyme A [cytosol] + H+ [periplasm] + Octadecenoate (n-C18:1) [periplasm] => AMP [cytosol] + H+ [cytosol] + Octadecenoyl-CoA (n-C18:1CoA) [cytosol] + Diphosphate [cytosol]. Fatty-acid-CoA ligase (octadecenoate transport via vectoral Co-A coupling), encoded by EcDH1_1838 or EcDH1_1941.
- H2O + Octadecenoyl-CoA (n-C18:1CoA) => Coenzyme A + H+ + Octadecenoate (n-C18:1) in the cytosol. Fatty-acid-CoA thioesterase (octadecenoate), encoded by EcDH1_3157.
- ATP [cytosol] + Coenzyme A [cytosol] + H+ [periplasm] + Hexanoate (n-C6:0) [periplasm] => AMP [cytosol] + H+ [cytosol] + Hexanoyl-CoA (n-C6:0CoA) [cytosol] + Diphosphate [cytosol]. Fatty-acid-CoA ligase (hexanoate transport via vectoral Co-A coupling), encoded by EcDH1_1838 or EcDH1_1941.
- H2O + Hexanoyl-CoA (n-C6:0CoA) => Coenzyme A + H+ + Hexanoate (n-C6:0) in the cytosol. Fatty-acid-CoA thioesterase (hexanoate), encoded by EcDH1_3157.
- ATP [cytosol] + Coenzyme A [cytosol] + H+ [periplasm] + Octanoate (n-C8:0) [periplasm] => AMP [cytosol] + H+ [cytosol] + Octanoyl-CoA (n-C8:0CoA) [cytosol] + Diphosphate [cytosol]. Fatty-acid-CoA ligase (octanoate transport via vectoral Co-A coupling), encoded by EcDH1_1838 or EcDH1_1941.
- H2O + Octanoyl-CoA (n-C8:0CoA) => Coenzyme A + H+ + Octanoate (n-C8:0) in the cytosol. Fatty-acid-CoA thioesterase (octanoate), encoded by EcDH1_3157.
- D-Glucose 1-phosphate + H+ + UTP => Diphosphate + UDPglucose in the cytosol. UTP-glucose-1-phosphate uridylyltransferase (irreversible) (EC 2.7.7.9, 2.7.7.64), encoded by EcDH1_2413.
- H2O + 2 Nicotinamide adenine dinucleotide + UDPglucose => 3 H+ + 2 Nicotinamide adenine dinucleotide - reduced + UDP-D-glucuronate in the cytosol. UDPglucose 6-dehydrogenase (EC 1.1.1.22), encoded by EcDH1_1629.
- D-Fructose 6-phosphate + L-Glutamine => D-Glucosamine 6-phosphate + L-Glutamate in the cytosol. Glutamine-fructose-6-phosphate transaminase (EC 2.6.1.16), encoded by EcDH1_4238.
- D-Glucosamine 1-phosphate <=> D-Glucosamine 6-phosphate in the cytosol. Phosphoglucosamine mutase (EC 5.4.2.10), encoded by EcDH1_0531.
- D-Glutamate <=> L-Glutamate in the cytosol. Glutamate racemase (EC 5.1.1.3), encoded by EcDH1_4019.
- DTDP-4-dehydro-6-deoxy-D-glucose + L-Glutamate => 2-Oxoglutarate + DTDP-4-amino-4,6-dideoxy-D-galactose in the cytosol. DTDP-4-amino-4,6-dideoxy-D-glucose transaminase (EC 2.6.1.59), encoded by EcDH1_4185.
- Acetyl-CoA + DTDP-4-amino-4,6-dideoxy-D-galactose => Coenzyme A + DTDP-4-acetamido-4,6-dideoxy-D-galactose + H+ in the cytosol. DTDP-4-amino-4,6-dideoxy-D-glucose acetyltransferase (EC 2.3.1.210), encoded by EcDH1_4186.
- DTDP-4-acetamido-4,6-dideoxy-D-galactose + Undecaprenyl-diphospho-N-acetylglucosamine-N-acetylmannosaminuronate => DTDP + H+ + Undecaprenyl-diphospho N-acetylglucosamine-N-acetylmannosaminuronate-N-acetamido-4,6-dideoxy-D-galactose in the cytosol. DTDP-N-4-acetamido-4,6-dideoxy-D-galactose transferase (EC 2.4.1.325), encoded by EcDH1_4183.
- Acetyl-CoA + D-Glucosamine 1-phosphate => N-Acetyl-D-glucosamine 1-phosphate + Coenzyme A + H+ in the cytosol. Glucosamine-1-phosphate N-acetyltransferase (EC 2.3.1.4, 2.3.1.157), encoded by EcDH1_4237.
- N-Acetyl-D-glucosamine 1-phosphate + H+ + UTP => Diphosphate + UDP-N-acetyl-D-glucosamine in the cytosol. UDP-N-acetylglucosamine diphosphorylase (EC 2.7.7.23), encoded by EcDH1_4237.
- UDP-N-acetyl-D-glucosamine + Undecaprenyl phosphate => UMP + Undecaprenyl diphospho N-acetyl-glucosamine in the cytosol. UDP-N-acetylglucosamine:undecaprenylphosphate N-acetylglucosamine -1-phosphate transferase, encoded by EcDH1_4192.
- UDP-N-acetyl-D-mannosaminouronate + Undecaprenyl diphospho N-acetyl-glucosamine => H+ + UDP + Undecaprenyl-diphospho-N-acetylglucosamine-N-acetylmannosaminuronate in the cytosol. UDP-N-acetyl-D-mannosaminuronic acid transferase (EC 2.4.1.180), encoded by EcDH1_4181.
- UDP-N-acetyl-D-glucosamine <=> UDP-N-acetyl-D-mannosamine in the cytosol. UDP-N-acetylglucosamine 2-epimerase (EC 5.1.3.14), encoded by EcDH1_4190.
- H2O + 2 Nicotinamide adenine dinucleotide + UDP-N-acetyl-D-mannosamine => 3 H+ + 2 Nicotinamide adenine dinucleotide - reduced + UDP-N-acetyl-D-mannosaminouronate in the cytosol. UDP-N-acetyl-D-mannosamine oxidoreductase (EC 1.1.1.336), encoded by EcDH1_4189.
- Phosphoenolpyruvate + UDP-N-acetyl-D-glucosamine => Phosphate + UDP-N-acetyl-3-O-(1-carboxyvinyl)-D-glucosamine in the cytosol. UDP-N-acetylglucosamine 1-carboxyvinyltransferase (EC 2.5.1.7), encoded by EcDH1_0518.
- H+ + Nicotinamide adenine dinucleotide phosphate - reduced + UDP-N-acetyl-3-O-(1-carboxyvinyl)-D-glucosamine => Nicotinamide adenine dinucleotide phosphate + UDP-N-acetylmuramate in the cytosol. UDP-N-acetylenolpyruvoylglucosamine reductase (EC 1.3.1.98), encoded by EcDH1_4018.
- L-Alanine + ATP + UDP-N-acetylmuramate => ADP + H+ + Phosphate + UDP-N-acetylmuramoyl-L-alanine in the cytosol. UDP-N-acetylmuramoyl-L-alanine synthetase (EC 6.3.2.8), encoded by EcDH1_3509.
- ATP + D-Glutamate + UDP-N-acetylmuramoyl-L-alanine => ADP + H+ + Phosphate + UDP-N-acetylmuramoyl-L-alanyl-D-glutamate in the cytosol. UDP-N-acetylmuramoyl-L-alanyl-D-glutamate synthetase (EC 6.3.2.9), encoded by EcDH1_3512.
- Meso-2,6-Diaminoheptanedioate + ATP + UDP-N-acetylmuramoyl-L-alanyl-D-glutamate => ADP + H+ + Phosphate + UDP-N-acetylmuramoyl-L-alanyl-D-gamma-glutamyl-meso-2,6-diaminopimelate in the cytosol. UDP-N-acetylmuramoyl-L-alanyl-D-glutamyl-meso-2,6-diaminopimelate synthetase (EC 6.3.2.13), encoded by EcDH1_3515.
- DTTP + D-Glucose 1-phosphate + H+ => DTDPglucose + Diphosphate in the cytosol. Glucose-1-phosphate thymidylyltransferase (EC 2.7.7.24), encoded by EcDH1_1618 or EcDH1_4187.
- DTDPglucose => DTDP-4-dehydro-6-deoxy-D-glucose + H2O in the cytosol. DTDPglucose 4,6-dehydratase (EC 4.2.1.46), encoded by EcDH1_4188 or EcDH1_1616.
- H2O + 1D-myo-Inositol 1-phosphate => Myo-Inositol + Phosphate in the cytosol. Myo-inositol 1-phosphatase (EC 3.1.3.25), encoded by EcDH1_1135.
- DTDP-4-dehydro-6-deoxy-L-mannose + H+ + Nicotinamide adenine dinucleotide phosphate - reduced => DTDP-L-rhamnose + Nicotinamide adenine dinucleotide phosphate in the cytosol. DTDP-4-dehydrorhamnose reductase (EC 1.1.1.133), encoded by EcDH1_1617.
- H2O + Undecaprenyl diphosphate => H+ + Phosphate + Undecaprenyl phosphate in the cytosol. Undecaprenyl-diphosphatase, encoded by EcDH1_2801 or EcDH1_2369 or EcDH1_0643.
- Undecaprenyl phosphate + Uridine 5''-diphospho-{beta}-4-deoxy-4-amino-L-arabinose => Undecaprenyl phosphate-4-amino-4-deoxy-L-arabinose + UDP in the cytosol. Undecaprenyl phosphate 4-amino-4-deoxy L-arabinose synthase, encoded by EcDH1_1404.
- H2O + Undecaprenyl diphosphate => H+ + Phosphate + Undecaprenyl phosphate in the periplasm. Undecaprenyl-diphosphatase (periplasm), encoded by EcDH1_2369 or EcDH1_0643 or EcDH1_2801.
- UDPgalactose => UDP-D-galacto-1,4-furanose in the cytosol. UDPgalactopyranose mutase (EC 5.4.99.9), encoded by EcDH1_1621.
- GDP-4-dehydro-6-deoxy-D-mannose => GDP-4-oxo-L-fucose in the cytosol. GDP-4-dehydro-6-deoxy-D-mannose epimerase (EC 5), encoded by EcDH1_1605.
- GDP-4-oxo-L-fucose + H+ + Nicotinamide adenine dinucleotide phosphate - reduced => GDP-L-fucose + Nicotinamide adenine dinucleotide phosphate in the cytosol. GDP-4-oxo-L-fucose reductase (EC 1.1.1.271), encoded by EcDH1_1605.
- GDP-D-mannose + H2O => GDP + H+ + D-Mannose in the cytosol. GDP-mannose mannosyl hydrolase, encoded by EcDH1_1606.
- GDP-D-mannose + H2O => GMP + 2 H+ + D-Mannose 1-phosphate in the cytosol. GDP-mannose phyrophosphatase (EC 3.6.1.-, 3.6.1.21), encoded by EcDH1_1203.
- GDP + H+ + D-Mannose 1-phosphate => GDP-D-mannose + Phosphate in the cytosol. Mannose-1-phosphate guanylyltransferase (GDP) (EC 2.7.7.22), encoded by EcDH1_1608.
- GDP-D-mannose => GDP-4-dehydro-6-deoxy-D-mannose + H2O in the cytosol. GDP-D-mannose dehydratase (EC 4.2.1.47), encoded by EcDH1_1604.

Genes: EcDH1_2689, fabZ, EcDH1_2554, EcDH1_0854, EcDH1_2553, EcDH1_4183, EcDH1_1333, EcDH1_2552, EcDH1_4192, EcDH1_4181, EcDH1_3227, EcDH1_3508, EcDH1_2358, EcDH1_1221, EcDH1_1220, EcDH1_3205, EcDH1_3157, EcDH1_1838, EcDH1_1941, EcDH1_2413, EcDH1_1605, EcDH1_1606, EcDH1_1203, EcDH1_4238, EcDH1_4019, EcDH1_1604, EcDH1_4237, EcDH1_1618, EcDH1_4187, EcDH1_1135, EcDH1_1608, EcDH1_3513, EcDH1_0531, EcDH1_4186, EcDH1_4185, EcDH1_1617, EcDH1_4188, EcDH1_1616, EcDH1_4189, EcDH1_4190, EcDH1_0518, EcDH1_3510, EcDH1_3512, EcDH1_3509, EcDH1_4018, EcDH1_2801, EcDH1_2369, EcDH1_0643, EcDH1_1621, EcDH1_1629, EcDH1_3515, EcDH1_3514, EcDH1_1404

Subsystem: Cell Envelope Biosynthesis